Pathway figure: Schematic proposed model of HDAC10 in KRAS-driven lung cancer development
Paper: HDAC10 Regulates Cancer Stem-like Cell Properties in KRAS-driven Lung Adenocarcinoma. Yixuan Li, et al. Cancer Res. ;80(16):3265-3278. PMC7442594, F7
Automatic matches of the figure's words to Homo sapiens gene names (unchecked): HDAC10, SOX9, CD44

Caption: Hdac10 deficiency in the presence of oncogenic KRAS accelerates lung tumorigenesis in mice. The loss of HDAC10 induces SOX9 transcription and upregulates CD44 expression in LUAD cells by activating TGF-β signaling. HDAC10 regulates the stem-like properties of tumor cells through the TGF-β/SOX9 pathway.
